A biochemical reaction

Equation:
2,4-Dichloro-2,5-dihydro-5-oxofuran-2-acetate <=> 2,4-Dichloro-cis,cis-muconate

Compounds:
  2,4-Dichloro-cis,cis-muconate (C03918, C6H4Cl2O4)
  2,4-Dichloro-2,5-dihydro-5-oxofuran-2-acetate (C04625, C6H4Cl2O4)

Substrate-product pairs:
  2,4-Dichloro-cis,cis-muconate / 2,4-Dichloro-2,5-dihydro-5-oxofuran-2-acetate (RC01108)

This reaction is 2,4-dichloro-2,5-dihydro-5-oxofuran-2-acetate lyase (decyclizing).
KEGG reaction R04345

Enzymes:
  dichloromuconate cycloisomerase (EC 5.5.1.11)

Cross-references:
  RHEA: 17440
